Regulator: CCR5
Type: protein
Organism: Homo sapiens
Identifier: P51681
Protein name: C-C chemokine receptor type 5

Targets:
1. CCR5 up-regulates the activity of GNA15 by binding. PMID 35302493
2. CCR5 up-regulates the activity of GNAI1 by binding. PMID 35302493
3. CCR5 up-regulates the activity of GNAI2 by binding. PMID 35302493
4. CCR5 up-regulates the activity of GNAO1 by binding. PMID 35302493
5. CCR5 up-regulates the activity of GNAZ by binding. PMID 35302493
6. CCR5 up-regulates the activity of ERK1/2 (protein family) by phosphorylation. PMID 20219869